Reaction: S-adenosyl-L-methionine:gibberellin A4 O-methyltransferase
KEGG reaction R10450

[Equation]
S-Adenosyl-L-methionine + Gibberellin A4 <=> S-Adenosyl-L-homocysteine + Methyl gibberellin A4

[Compounds]
* S-Adenosyl-L-methionine (C00019, C15H22N6O5S)
* S-Adenosyl-L-homocysteine (C00021, C14H20N6O5S)
* Gibberellin A4 (C11864, C19H24O5)
* Methyl gibberellin A4 (C20633, C20H26O5)

[Substrate-product pairs]
* S-Adenosyl-L-methionine / S-Adenosyl-L-homocysteine (RC00003)
* Gibberellin A4 / Methyl gibberellin A4 (RC00460)

[Enzymes]
* gibberellin A4 carboxyl methyltransferase (EC 2.1.1.276)

[Cross-references]
* RHEA: 36110
